Reactions and enzymes of one metabolic pathway
- hydroxyjasmonate sulfotransferase (EC 2.8.2.39) [Arabidopsis thaliana SOT15]: 3'-phosphoadenylyl-sulfate + cis-tuberonate = adenosine 3,5'-bisphosphate + cis-12-sulfojasmonate + H+
   note: natural substrates
   ids: MetaCyc RXN-10451
- jasmonoyl-L-amino acid 12-hydroxylase (EC 1.14.14.48) [Arabidopsis thaliana CYP94B1, CYP94B3]: (+)-7-epi-jasmonoyl-L-isoleucine + reduced [NADPH-hemoprotein reductase] + dioxygen = (+)-7-epi-12-hydroxyjasmonoyl-L-isoleucine + oxidized [NADPH-hemoprotein reductase] + H2O
   note: natural substrates, generic, protein
   ids: MetaCyc RXN-12421
- no enzyme assigned: (+)-7-epi-12-hydroxyjasmonoyl-L-isoleucine + reduced [NADPH-hemoprotein reductase] + dioxygen = (+)-7-epi-12-oxojasmonoyl-L-isoleucine + oxidized [NADPH-hemoprotein reductase] + H2O
   note: natural substrates, generic, protein
   ids: MetaCyc RXN-18479
- no enzyme assigned: (+)-7-epi-12-oxojasmonoyl-L-isoleucine + reduced [NADPH-hemoprotein reductase] + dioxygen = (+)-7-epi-12-hydroxy-12-oxojasmonoyl-L-isoleucine + H2O + oxidized [NADPH-hemoprotein reductase] + H+
   note: natural substrates, generic, protein
   ids: MetaCyc RXN-18480
-  (EC 2.4.1): UDP-alpha-D-glucose + cis-tuberonate = cis-tuberonate glucoside + UDP + H+
   note: natural substrates
   ids: MetaCyc RXN-18482
- jasmonoyl-L-amino acid hydrolase (EC 3.5.1.127) [Arabidopsis thaliana ILL4, ILL6]: (+)-7-epi-12-hydroxyjasmonoyl-L-isoleucine + H2O = cis-tuberonate + L-isoleucine
   note: natural substrates
   ids: MetaCyc RXN-18481
Gene names in square brackets are Swiss-Prot proteins with that EC number.

Pathway: jasmonoyl-L-isoleucine inactivation (MetaCyc pathway; reactions matched in BKMS-react)